Enzyme: NUDC
Organism: Homo sapiens
Modification: phosphorylation
Protein name: Nuclear migration protein nudC

Substrates and sites (the sources may list a subunit or partner of the modifying enzyme):
- PLK1: Ser326 [KEA; PMID 12852857]